Pyruvate metabolism (pathway)

ModelSEED model template for fungi. Each reaction is followed by the functional roles that bring it into a model.

Pyruvate + TPP + H+ => CO2 + 2-Hydroxyethyl-ThPP (rxn00011; conditional)
  requires: Pyruvate dehydrogenase E1 component (EC 1.2.4.1) OR Acetolactate synthase, catabolic (EC 2.2.1.6) OR Acetolactate synthase small subunit (EC 2.2.1.6), Xanthomonadales type OR Acetolactate synthase small subunit (EC 2.2.1.6), predicted, Archaeal type 2 OR Acetolactate synthase small subunit (EC 2.2.1.6), predicted, Archaeal type OR Acetolactate synthase small subunit (EC 2.2.1.6), predicted OR Pyruvate decarboxylase (EC 4.1.1.1) OR (Acetolactate synthase small subunit (EC 2.2.1.6) AND Acetolactate synthase large subunit (EC 2.2.1.6)) OR (Pyruvate dehydrogenase E1 component alpha subunit (EC 1.2.4.1) AND Pyruvate dehydrogenase E1 component beta subunit (EC 1.2.4.1)) OR acetolactate synthase (EC 2.2.1.6) OR pyruvate decarboxylase (EC 4.1.1.1)
ATP + Phosphate + Pyruvate => PPi + AMP + Phosphoenolpyruvate + H+ (rxn00151; conditional)
  requires: Pyruvate,phosphate dikinase (EC 2.7.9.1)
ATP + Oxaloacetate => ADP + CO2 + Phosphoenolpyruvate (rxn00247; conditional)
  requires: Phosphoenolpyruvate carboxykinase [ATP] (EC 4.1.1.49)
PPi + Oxaloacetate => Phosphate + CO2 + Phosphoenolpyruvate (rxn00252; conditional)
Oxaloacetate + GTP => CO2 + GDP + Phosphoenolpyruvate (rxn00305; conditional)
  requires: Phosphoenolpyruvate carboxykinase [GTP] (EC 4.1.1.32)
Oxaloacetate + ITP <=> CO2 + Phosphoenolpyruvate + IDP (rxn00519; conditional)
CO2 + Pyruvate <=> H+ + enol-Oxaloacetate (rxn00164; conditional)
O2 + Phosphate + Pyruvate + H+ => CO2 + H2O2 + Acetylphosphate (rxn00152; conditional)
  requires: Pyruvate oxidase (EC 1.2.3.3)
H2O + Acetylphosphate => Phosphate + Acetate + H+ (rxn00227; conditional)
  requires: Acylphosphate phosphohydrolase (EC 3.6.1.7), putative
ADP + Phosphate + Acetyl-CoA => ATP + CoA + Acetate (rxn00172; conditional)
  requires: Acetyl-CoA synthetase (ADP-forming) beta chain (EC 6.2.1.13) OR Acetyl-CoA synthetase (ADP-forming) alpha chain (EC 6.2.1.13)
CoA + Pyruvate => Acetyl-CoA + Formate (rxn00157; conditional)
  requires: Pyruvate formate-lyase (EC 2.3.1.54) OR Pyruvate formate-lyase activating enzyme (EC 1.97.1.4)
O2 + CoA + Pyruvate + H+ <=> CO2 + Acetyl-CoA + H2O2 (rxn00156; conditional)
H2O + Acetyl-CoA <=> CoA + Acetate + H+ (rxn00170; conditional)
PPi + Acetate <=> Phosphate + Acetylphosphate (rxn00230; conditional)
CoA + Acetyl adenylate <=> AMP + Acetyl-CoA + H+ (rxn00176; conditional)
ATP + Acetyl-CoA + H2CO3 <=> ADP + Phosphate + H+ + Malonyl-CoA (rxn00533; conditional)
  requires: Biotin carboxylase (EC 6.3.4.14) OR Biotin carboxyl carrier protein
H2O + Acetyl-CoA + 2-Oxoglutarate => CoA + H+ + Homocitrate (rxn00202; conditional)
  requires: Homocitrate synthase (EC 2.3.3.14)
Acetyl-CoA + Propionate <=> Acetate + Propionyl-CoA (rxn00677; conditional)
ATP + Acetate + H+ <=> PPi + Acetyl adenylate (rxn00226; conditional)
CoA + H+ + (R)-2-Ethylmalate <=> H2O + Acetyl-CoA + 2-Oxobutyrate (rxn00739; conditional)
  requires: 2-ethylmalate synthase (EC 2.3.3.6)
CoA + S-Acetyldihydrolipoamide => Acetyl-CoA + Dihydrolipoamide (rxn01871; conditional)
  requires: Dihydrolipoamide acetyltransferase component of pyruvate dehydrogenase complex (EC 2.3.1.12) OR Dihydrolipoamide acetyltransferase component (E2) of acetoin dehydrogenase complex (EC 2.3.1.-)
Lipoamide + 2-Hydroxyethyl-ThPP => TPP + S-Acetyldihydrolipoamide (rxn02342; conditional)
  requires: Pyruvate dehydrogenase E1 component (EC 1.2.4.1) OR (Pyruvate dehydrogenase E1 component alpha subunit (EC 1.2.4.1) AND Pyruvate dehydrogenase E1 component beta subunit (EC 1.2.4.1))
H2O + NAD + L-Lactaldehyde <=> NADH + 2 H+ + L-Lactate (rxn01053; conditional)
  requires: Aldehyde dehydrogenase B (EC 1.2.1.22) OR Lactaldehyde dehydrogenase involved in fucose or rhamnose utilization (EC 1.2.1.22) OR (Predicted lactaldehyde dehydrogenase (EC 1.2.1.22) AND Predicted rhamnulose-1-phosphate aldolase (EC 4.1.2.19)) OR Aldehyde dehydrogenase A (EC 1.2.1.22)
2 Cytochrome c3+ + L-Lactate <=> Pyruvate + 2 Cytochrome c2+ (rxn00145; conditional)
  requires: L-lactate dehydrogenase (EC 1.1.1.27) OR L-lactate dehydrogenase (cytochrome) (EC 1.1.2.3)
ATP + Pyruvate + H2CO3 <=> ADP + Phosphate + Oxaloacetate + H+ (rxn00250; conditional)
  requires: Pyruvate carboxyl transferase subunit A (EC 6.4.1.1) OR Pyruvate carboxyl transferase subunit B (EC 6.4.1.1) OR Pyruvate carboxyl transferase (EC 6.4.1.1)
Oxaloacetate + H+ => CO2 + Pyruvate (rxn00162; conditional)
  requires: Oxaloacetate decarboxylase involved in citrate fermentation (EC 4.1.1.3) OR Oxaloacetate decarboxylase involved in citrate fermentation, predicted (EC 4.1.1.3) OR Oxaloacetate decarboxylase beta chain (EC 4.1.1.3) OR Biotin carboxyl carrier protein of oxaloacetate decarboxylase OR Oxaloacetate decarboxylase alpha chain (EC 4.1.1.3) OR Oxaloacetate decarboxylase gamma chain (EC 4.1.1.3) OR Oxaloacetate decarboxylase, divalent-cation-dependent (EC 4.1.1.3) OR malate dehydrogenase (oxaloacetate-decarboxylating) (EC 1.1.1.38) OR malate dehydrogenase (oxaloacetate-decarboxylating) (NADP+) (EC 1.1.1.40)
Pyruvate + NTP <=> Phosphoenolpyruvate + H+ + NDP (rxn01667; conditional)
H2O + NAD + D-Lactaldehyde <=> NADH + 2 H+ + D-Lactate (rxn01273; conditional)
2 Cytochrome c3+ + D-Lactate <=> Pyruvate + 2 Cytochrome c2+ (rxn00146; conditional)
  requires: D-lactate dehydrogenase (EC 1.1.1.28) OR D-lactate dehydrogenase (cytochrome) (EC 1.1.2.4)
H2O + Pyruvate + Q <=> CO2 + Acetate + QH2 (rxn12210; gapfilling)
H2O + (R)-S-Lactoylglutathione => GSH + H+ + D-Lactate (rxn01274; conditional)
  requires: Hydroxyacylglutathione hydrolase (EC 3.1.2.6)
NAD + D-Lactate <=> NADH + Pyruvate + H+ (rxn00500; conditional)
  requires: D-lactate dehydrogenase (EC 1.1.1.28)
H2O + NAD + 2-Oxopropanal <=> NADH + Pyruvate + 2 H+ (rxn00149; conditional)
H2O + NADP + 2-Oxopropanal <=> NADPH + Pyruvate + 2 H+ (rxn00150; conditional)
NAD + L-Malate => NADH + CO2 + Pyruvate (rxn00159; conditional)
  requires: NAD-dependent malic enzyme (EC 1.1.1.38) OR Malolactic enzyme (EC 1.-.-.-) OR malate dehydrogenase (oxaloacetate-decarboxylating) (EC 1.1.1.38) OR malate dehydrogenase (decarboxylating) (EC 1.1.1.39)
NADP + L-Malate => NADPH + CO2 + Pyruvate (rxn00161; conditional)
  requires: NADP-dependent malic enzyme (EC 1.1.1.40) OR malate dehydrogenase (oxaloacetate-decarboxylating) (NADP+) (EC 1.1.1.40)
NAD + L-Lactate <=> NADH + Pyruvate + H+ (rxn00499; conditional)
  requires: L-lactate dehydrogenase (EC 1.1.1.27)
Oxaloacetate + L-Lactate <=> Pyruvate + L-Malate (rxn01054; conditional)
  requires: lactate---malate transhydrogenase (EC 1.1.99.7)
NADP + L-Malate <=> NADPH + Oxaloacetate + H+ (rxn00249; conditional)
  requires: malate dehydrogenase (NADP+) (EC 1.1.1.82)
FAD + L-Malate <=> Oxaloacetate + FADH2 (rxn00935; conditional)
  requires: Malate:quinone oxidoreductase (EC 1.1.5.4) OR malate dehydrogenase (quinone) (EC 1.1.5.4)
L-Malate <=> H2O + Fumarate (rxn00799; conditional)
  requires: Fumarate hydratase class I (EC 4.2.1.2) OR Fumarate hydratase class II (EC 4.2.1.2) OR Fumarate hydratase class I, aerobic (EC 4.2.1.2) OR Fumarate hydratase class I, anaerobic (EC 4.2.1.2) OR fumarate hydratase (EC 4.2.1.2)
NADP + L-Lactaldehyde <=> NADPH + H+ + 2-Oxopropanal (rxn01618; conditional)
  requires: NADPH-dependent methylglyoxal reductase (D-lactaldehyde dehydrogenase)
H2O + 2-Oxopropanal <=> H+ + D-Lactate (rxn08659; conditional)
L-Lactate <=> D-Lactate (rxn01057; conditional)
NAD + D-Lactaldehyde <=> NADH + H+ + 2-Oxopropanal (rxn01831; conditional)
  requires: methylglyoxal reductase (NADH-dependent) (EC 1.1.1.78) OR glyoxylate reductase (NADP+) (EC 1.1.1.79)
(R)-S-Lactoylglutathione <=> GSH + 2-Oxopropanal (rxn01834; conditional)
  requires: Lactoylglutathione lyase (EC 4.4.1.5)
enol-Oxaloacetate <=> H2O + 2-Butynedioic acid (rxn02917; conditional)
H2O + H+ + 2-Butynedioic acid <=> CO2 + Pyruvate (rxn00163; conditional)
Succinate + Q <=> Fumarate + QH2 (rxn06109; conditional)
O2 + L-Lactate <=> H2O + CO2 + Acetate (rxn00229; conditional)
H2O + NAD + Acetaldehyde => NADH + Acetate + 2 H+ (rxn00506; conditional)
  requires: Aldehyde dehydrogenase (EC 1.2.1.3)
H2O + NADP + Acetaldehyde <=> NADPH + Acetate + 2 H+ (rxn00507; conditional)
L-Lactate <=> Formate + Acetaldehyde (rxn00542; conditional)
H2O + Acetaldehyde + Pyrroloquinoline-quinone <=> Acetate + H+ + PQQH2 (rxn00749; conditional)
H2O + Acetyl-CoA + 2-Oxovalerate <=> CoA + H+ + 2-Propylmalate (rxn03432; gapfilling)